Organism: Mus musculus

Receptors in cell-cell communication lists:
Ntrk1 (High affinity nerve growth factor receptor): listed by LIANA mouse consensus, NicheNet v1; predicted

Ligand: Vgf
Protein name: Neurosecretory protein VGF